A KEGG ortholog group

Pathways:
- Pertussis (map05133)

Modules:
- Pertussis pathogenicity signature, pertussis toxin (M00574)

The ortholog described above: pertussis toxin subunit 4
KEGG ortholog K11026
Symbol: ptxD
